signal peptidase I
KEGG ortholog K03100
Symbol: lepB
EC: 3.4.21.89

Pathways
- Protein export (map03060)

Functional classification
- KEGG Orthology (KO) > Brite Hierarchies > Protein families: metabolism > Peptidases and inhibitors
- Enzymes > 3. Hydrolases > 3.4  Acting on peptide bonds (peptidases) > 3.4.21  Serine endopeptidases > 3.4.21.89  signal peptidase I
- Peptidases and inhibitors > Serine peptidases > Family S26: signal peptidase I family

Genes in model organisms
- Arabidopsis thaliana (thale cress): Plsp2A, TPP, PLSP1
- Escherichia coli K-12 MG1655: lepB
- Bacillus subtilis subsp. subtilis 168: sipU, sipV, sipT, sipS
- Oryza sativa japonica (Japanese rice): 136356128, P0693E08.3, 4347239
- Mycobacterium tuberculosis H37Rv: lepB
- Pseudomonas aeruginosa PAO1: lepB, PA1303
- Synechocystis sp. PCC 6803: lepB

Cross-references
- COG: COG0681

References
- March PE and Inouye M. Characterization of the lep operon of Escherichia coli. Identification of the promoter and the gene upstream of the signal peptidase I gene. J Biol Chem 260:7206-13 (1985) PMID:2987248
- Bron S et al. Protein secretion and possible roles for multiple signal peptidases for precursor processing in bacilli. J Biotechnol 64:3-13 (1998) PMID:9823656
- Chaal BK et al. Characterization of a cDNA encoding the thylakoidal processing peptidase from Arabidopsis thaliana. Implications for the origin and catalytic mechanism of the enzyme. J Biol Chem 273:689-92 (1998) PMID:9422718
- Paetzel M et al. The structure and mechanism of bacterial type I signal peptidases. A novel antibiotic target. Pharmacol Ther 87:27-49 (2000) doi:10.1016/S0163-7258(00)00064-4
